phosphate acquisition

Organism: Arabidopsis thaliana
Source: AraCyc PMN 17

Steps:
1. a phosphate monoester + H2O => an alcohol + phosphate (EC 3.1.3.2; ACID-PHOSPHATASE-RXN)
   enzyme: Purple acid phosphatase 7, encoded by AT2G01880
   enzyme: Purple acid phosphatase 17, encoded by AT3G17790
   enzyme: acid phosphatase, encoded by AT4G25150, AT5G24770, AT3G44620, AT3G07130, AT2G18130, AT3G52780, PAP12 (AT2G27190.1), PAP26 (AT5G34850), AT3G20500, AT5G24780, AT4G29270, AT2G32770, AT4G24890, AT4G29260, AT5G50400, AT1G25230, AT1G04040, AT4G13700, AT3G52820, AT5G51260, AT5G44020, AT1G56360, AT5G08260, AT3G52810, AT3G05170, AT4G36350, AT1G54780, AT3G46120, AT1G52940, AT2G16430, AT1G08940, AT2G38600
   enzyme: Purple acid phosphatase 3, encoded by AT1G14700
   enzyme: Purple acid phosphatase 8, encoded by AT2G01890

Genes (37): PAP7, PAP17, AT4G25150, VSP2, AT3G44620, PAP15, PAP11, PAP20, PAP12, PAP26, PAP18, VSP1, AT4G29270, PAP3, PAP8, PAP13, PAP24, AT4G29260, PAP27, AT1G25230, AT1G04040, PAP23, PAP22, AT5G51260, AT5G44020, PAP6, scpl35, PAP21, AT3G05170, PAP25, TLP18.3, PAP19, PAP5, PAP10, AT1G08940, AT2G38600, AT2G39920

Identifier: PWY-6348
Pathway class: Phosphorus Compound Metabolism
References: PMID 19168668, 12473124, 16244908, 18713395, 1882180, 12021284, 10510276, 11024303, 19376213, 11890682

Summary:
Supporting evidence for this pathway in Arabidopsis thaliana col: This pathway is on the list of Accept-If-Predicted Pathways (AIPP) generated for the COMET project, which includes pathways that are present widely throughout the plant kingdom. The AIPP list contains pathways that are automatically accepted if they are predicted for any plant species database. However, AIPP pathways are not automatically imported into databases if they are not predicted by the Pathologic program. Summary from MetaCyc: General Background Plant growth and development requires macro and micronutrients, some of which are available only from external sources like the soil in which they grow. Phosphorous is one such essential macronutrient, it is usually absorbed and utilized by the plants in the form of phosphate (also known as inorganic phosphate, or Pi) [PMID 18713395]. Many soils are deficient in phosphate, leading to phosphate starvation for plants growing in them. Plants develop several strategies to overcome phosphate limitation, including morphological, biochemical and physiological responses to enhance the acquisition of this vital macronutrient. These combined responses enhance the chances of plants to survive the prospects of phosphate starvation. Due to continous leaching, ancient soils are known to become limited in the availability of phosphate. Once absorbed, the phosphate is utilized inside the cells at optimum cellular concentration for the various developmental and biochemical processes. Phosphate acquisition is a complicated process and has various modified routes. The phosphate homeostasis is maintained by acquisition, limited consumption and effective recycling, when the supply and demand is not equitable. The molecular basis for these strategies is being studied in a number of species [PMID 19168668]. The Gulf Ryegrass is an ideal model plant as it hyperaccumulates phosphate utilizing multiple acquisition and mobilization systems under varying phosphate regimes [PMID 1882180]. In some plants the chief enzymes that partcipate in the transport and recycling of phosphate are developmentally regulated [PMID 12021284]. About This Pathway The Purple Acid Phosphatases (PAP's) are said to play a role in phosphate salvaging when cells are depleted or starved of phosphate and under oxidative stress. Thus PAP's are crucial for the cellular metabolism and energy transduction processes. PAP's have also been isolated from mammalian and fungal sources, although the physiological function of these enzymes has yet to be established [PMID 10510276]. Genes encoding such enzymes are also present in some bacteria, including cyanobacteria, but their role is not clear. It has been suggested that they prevent damage caused by generated by invaded host cells (mycobacteria) or by the light-harvesting complex (cyanobacteria) [PMID 11024303]. However, the enzyme of Burkholderia cenocepacia is induced by lack of phosphate and excreted from the cell, suggesting it may be involved in phosphate acquisition [PMID 19376213]. The PAP enzymes may exist in two forms: the inactive purple form, where the redox-active iron is in the ferric state, and the active pink form, where the iron is reduced to the ferrous state.The PAP's are expressed in a tissue specific manner and often exist as isozymes [PMID 16244908, 15375722]. The isozymes exhibit variation in molecular structure, substrate specficity and localization. Some PAP's, such as alkaline peroxidase from Solanum lycopersicum, are multifunctional enzymes that have both a purple acid phosphatase and an alkaline peroxidase function. These enzymes are hypothesized to function in the production of reactive oxygen species (ROS) [PMID 12473124]. The phosphatase and oxygen radical-generating activities of PAP's are functionally independent, similar to those of mammalian PAP [PMID 11890682].
